Reaction: a reduced flavin (MNXM728238) + (6'R)-beta,epsilon-carotene (MNXM731660) + O2 (MNXM735438) = an oxidized flavin (MNXM729100) + alpha-cryptoxanthin (MNXM735277) + H2O (WATER)
Not balanced or not checked.
Compounds:
- a reduced flavin (MNXM728238; chebi:62787), C12H11N4O2*, charge 0, SMILES [*]N1C2=CC(C)=C(C)C=C2NC2=C1NC(=O)NC2=O
- (6'R)-beta,epsilon-carotene (MNXM731660; chebi:35147), C40H56, charge 0, SMILES CC1=CCCC(C)(C)[C@H]1/C=C/C(C)=C/C=C/C(C)=C/C=C/C=C(C)/C=C/C=C(C)/C=C/C1=C(C)CCCC1(C)C
- O2 (MNXM735438; chebi:15379), O2, charge 0, SMILES O=O
- an oxidized flavin (MNXM729100; chebi:60531), C12H8N4O2*, charge -1, SMILES [*]N1C2=CC(C)=C(C)C=C2N=C2C(=O)[N-]C(=O)N=C21
- alpha-cryptoxanthin (MNXM735277; metacycM:CPD-7421), C40H56O, charge 0, SMILES CC1=C[C@@H](O)CC(C)(C)C1/C=C/C(C)=C/C=C/C(C)=C/C=C/C=C(C)/C=C/C=C(C)/C=C/C1=C(C)CCCC1(C)C
- H2O (WATER; mnx:WATER), H2O, charge 0, SMILES [H]O[H]

The same reaction in each source database:
- MetaCyc: alpha-carotene + dioxygen + a reduced [NADPH-hemoprotein reductase] => alpha-cryptoxanthin + an oxidized [NADPH-hemoprotein reductase] + H2O

Names: carotene epsilon-hydroxylase
EC numbers: 1.14.14.158 (carotene epsilon-hydroxylase)
Source identifiers: MetaCyc RXN-12226
MetaNetX MNXR117425
